N(7)-methylguanine-tRNA biosynthesis in Staphylococcus aureus (strain MRSA252)

Class: tRNA modification

Member: tRNA (guanine-N(7)-)-methyltransferase, gene trmB (SAR1833), UniProt Q6GFV3, EC 2.1.1.33
  guanosine(46) in tRNA + S-adenosyl-L-methionine = N(7)-methylguanosine(46) in tRNA + S-adenosyl-L-homocysteine [RHEA:42708]
  Evidence for the pathway: by sequence model
